Pathway figure: The tryptophan catabolism pathway
Paper: Tryptophan catabolism in epithelial ovarian carcinoma. Lynelle P. Smith, et al. Trends Cancer Res. ;14:1-9. PMC6857641, F1
Candidate Homo sapiens genes, from OCR of the figure and alias matching: IDO1, TDO2, KYNU, KMO
Candidate Mus musculus genes, from OCR of the figure and alias matching: Ido1, Tdo2, Kynu, Kmo

Caption: The tryptophan catabolism pathway. The essential amino acid tryptophan is catabolized through three pathways: protein synthesis, the serotonin pathway and nicotinamide metabolism. IDO, indoleamine 2,3-dioxygenase; TDO, tryptophan 2,3-dioxygenase; KFase (also known as AFMID), arylformamidase; KAT (AADAT), kynurenine aminotransferase; KYNU, kynureninase; KMO (K3H), kynurenine 3-hydroxylase.
